# cytochrome P450 family 81 subfamily D
KEGG ortholog K24542
Symbol: CYP81D

## Functional classification
- KEGG Orthology (KO) > Brite Hierarchies > Protein families: metabolism > Cytochrome P450
- Cytochrome P450 > Cytochrome P450, plant type > CYP81 family

## Genes in model organisms
- Arabidopsis thaliana (thale cress): CYP81D7, CYP81D6, CYP81D11, CYP81D5, CYP81D4, CYP81D3, CYP81D2, CYP81D8, CYP81D1

## References
- Matthes M et al. Emerging roles in plant defense for cis-jasmone-induced cytochrome P450 CYP81D11. Plant Signal Behav 6:563-5 (2011) PMID:21422824 [CYP81D11]
